OR4C15
Organism: Homo sapiens
Identifier: Q8NGM1
Protein name: Olfactory receptor 4C15

Regulation collected from pathway and interaction resources:
1. E2F4 (Transcription factor E2F4) regulates transcription of OR4C15 [HTRIdb; PMID 17531812]

Intercellular roles and location: cell surface, plasma membrane, receptor, transmembrane